UV328
Oncorhynchus mykiss, Comparative Toxicogenomics Database, MeSH C000708458

UV328 results in increased expression of mRNA:
- ANTXR1, COX7C, EEF1G, HBA, MTB, NUDT3, RPL17, RPL27, RPL3, RPL35, RPL7A, RPS19, RPS24, RPS26, RPS9 (PMID 32004393)

UV328 results in decreased expression of mRNA:
- ALB2, AMBP, C3, ENPP2, HPX, KCNC1, SAM, TRF (PMID 32004393)
